2-(prostaglandin G2)-sn-glycero-3-phosphoethanolamine (cpd37801) in ModelSEED biochemistry

formula C25H44NO11P, charge 0; SMILES CCCCC[C@@H](/C=C/[C@@H]1[C@@H](C/C=C\CCCC(=O)O[C@H](CO)COP(=O)([O-])OCC[NH3+])[C@@H]2C[C@H]1OO2)OO; InChIKey GARJYNYOLGHMOP-GONZANLZSA-N

Synonyms: 2-(prostaglandin G2)-LPE zwitterion; 2-(prostaglandin G2)-sn-glycero-3-phosphoethanolamine zwitterion; 2-azaniumylethyl (2R)-2-{[(5Z)-7-{(1R,4S,5R,6R)-6-[(1E,3S)-3-hydroperoxyoct-1-en-1-yl]-2,3-dioxabicyclo[2.2.1]heptan-5-yl}hept-5-enoyl]oxy}-3-hydroxypropyl phosphate

ChEBI 138098

Formed in:
- 2 O2 + 2-(5Z,8Z,11Z,14Z)-eicosatetraenoyl-sn-glycero-3-phosphoethanolamine => 2-(prostaglandin G2)-sn-glycero-3-phosphoethanolamine (rxn53656)
Consumed in:
- 2 H+ + Donor-H2 + 2-(prostaglandin G2)-sn-glycero-3-phosphoethanolamine <=> H2O + Sulfur-Acceptors + 2-(prostaglandin H2)-sn-glycero-3-phosphoethanolamine (rxn53657)